Ligand: TO507
Type: synthetic organic

Targets:
CoV Non-structural protein 14 (inhibitor, binding; pKd 7.6; sars-cov-2; PMID 34152728)
CoV Non-structural protein 14 (inhibitor, inhibition; pIC50 8.5; sars-cov-2; PMID 34152728)